Reaction: H2O + Hexacosanoyl-CoA <-> Coenzyme A + Hexacosanoate (SABIO-RK)

Mus musculus: palmitoyl-CoA hydrolase (EC 3.1.2.2), Acot3 (Q9QYR7). Source: Molecular cloning and characterization of two mouse peroxisome proliferator-activated receptor alpha (PPARalpha)-regulated peroxisomal acyl-CoA thioesterases (PMID 15007068).
  H2O + Hexacosanoyl-CoA => Coenzyme A + Hexacosanoate; tissue liver; recombinant; pH 7.4; Vmax 3.667e-06 mol s^-1 g^-1, concentration(Hexacosanoyl-CoA) 0 to 2.5e-05 M, Km(Hexacosanoyl-CoA) 4.5e-06 M